sucrose degradation II (sucrose synthase)

Source: MetaCyc pathway diagram

Identifier: PWY-3801

Processes:
1. sucrose + UDP + H+ <=> β-D-fructofuranose + UDP-α-D-glucose
   catalysed by: sucrose synthase; sucrose synthase (inhibited by α-D-glucopyranose, UDP, D-fructose, UDP-α-D-glucose); sucrose synthase (inhibited by diethylpyrocarbonate, Ni2+, Zn2+, Fe2+, Cu2+); AT5G49190.1
2. UDP-α-D-glucose + diphosphate <=> α-D-glucopyranose 1-phosphate + H+ + UTP
   catalysed by: Ugp; UDP-glucose pyrophosphorylase; GtaB; GalU; AglF; UDP-galactose/glucose pyrophosphorylase; AT2G35020.1; UDP-L-arabinose pyrophosphorylase [multifunctional] (needs or is activated by Mg2+, Mn2+) (inhibited by diphosphate); UDP-glucose pyrophosphorylase (needs or is activated by Mg2+) (inhibited by CDTA); UDP-sugar pyrophosphorylase; UDP-glucose pyrophosphorylase 2; UDP-glucose pyrophosphorylase / UDP-galactose pyrophosphorylase
3. α-D-glucopyranose 1-phosphate <=> D-glucopyranose 6-phosphate
   catalysed by: PgcA; StpPGM; PgmA (needs or is activated by Mg2+, α-glucose 1,6-bisphosphate); PgmA; AlgC; phosphoglucomutase-1; phosphoglucomutase (needs or is activated by α-glucose 1,6-bisphosphate, Mg2+, his, 1H-imidazole, cys) (inhibited by vanadate); phosphoglucomutase; Pgm (needs or is activated by Mg2+, cys, α-glucose 1,6-bisphosphate) (inhibited by Be2+, Cu+, Al3+, α-glucose 1,6-bisphosphate, Fe2+, dTDP, coenzyme A, α-D-glucopyranose 1-phosphate, acetyl-CoA, GTP, Mn2+, p-chloromercuribenzoate); PgmA (inhibited by β-D-fructose 2,6-bisphosphate); PGM 2 (needs or is activated by Mg2+); phosphoglucomutase-2 (inhibited by Li+); PGM 1 [cytoplasm]; PGM 2
4. D-glucopyranose 6-phosphate <=> F6P
   catalysed by: FruI; Pgi; PgiA (inhibited by β-D-fructofuranose 1-phosphate, α-D-mannopyranose 6-phosphate, β-D-fructose 1,6-bisphosphate); cytosolic glucose-6-phosphate isomerase [cytoplasm]; glucose-6-phosphate isomerase; SA-36; PHI [amyloplast] (inhibited by Hg2+ [amyloplast], Cd2+ [amyloplast], D-ribulose 5-phosphate [amyloplast], Sr2+ [amyloplast], D-gluconate 6-phosphate [amyloplast], D-ribose 5-phosphate [amyloplast], Ni2+ [amyloplast], Zn2+ [amyloplast]); Pgi (inhibited by D-gluconate 6-phosphate); Pgi (inhibited by phosphoenolpyruvate, D-gluconate 6-phosphate); plastidic phosphoglucose isomerase [plastid]
5. β-D-fructofuranose + ATP => H+ + F6P + ADP
   catalysed by: fructokinase I (inhibited by F6P, D-fructose); FruK; fructokinase-Ia (needs or is activated by K+) (inhibited by D-fructose); fructokinase-Ib (needs or is activated by K+) (inhibited by D-fructose); fructokinase-II; fructokinase (recombinant) (inhibited by F6P, D-fructose); Frk; ScrK; hexokinase [chloroplast stroma]; fructokinase / hexokinase; fructokinase I; Mak; fructokinase II (inhibited by F6P, D-fructose, ADP); hexokinase
